irf4a (ZFIN:ZDB-GENE-070912-330)
Organism: Danio rerio
Type: Gene Ontology causal activity model

Annotated activities:
- irf4a has DNA-binding transcription activator activity, RNA polymerase II-specific [direct assay: PMID 26300447]
- irf4a has DNA-binding transcription repressor activity, RNA polymerase II-specific [direct assay: PMID 26300447]
- irf4a has RNA polymerase II transcription regulatory region sequence-specific DNA binding [direct assay: PMID 26300447]
- irf4a acts causally upstream of or within negative regulation of myeloid cell differentiation [mutant phenotype: PMID 26300447]
- irf4a acts causally upstream of or within lymphoid lineage cell migration into thymus [mutant phenotype: PMID 26300447]
- irf4a acts causally upstream of or within lymphoid progenitor cell differentiation [mutant phenotype: PMID 26300447]
Other statements:
- irf4a (located in chromatin) [direct assay: PMID 26300447]
- irf4a (located in nucleus) [direct assay: PMID 25735871]